Relations of Homo sapiens ATG5 in Comparative Toxicogenomics Database, through Pathway Commons
Pathway Commons computed the links between genes from records about chemicals. Many just mean that two genes share a chemical or a treatment in the cited papers.

ATG5 catalyses a step that precedes the step catalysed by HMGCS2 [PMID 25943029, 27816970]; IL1B [PMID 31926197].
ATG5 changes the state of ATM [PMID 22226932]; ATP5PF [PMID 15949477, 31926197]; BCL2 [PMID 17136320, 31926197]; BID [PMID 19464277, 23660334, 31926197]; CASP3 [PMID 16917840, 19464277, 23660334, 23997112, 25943029, 26884717 and 3 more]; CASP8 [PMID 18787411]; FLT3 [PMID 32284743]; HCAR2 [PMID 15929991, 25943029]; IL2 [PMID 22429591, 31926197]; MAP1LC3B [PMID 23680031, 27635674, 29743969]; MAPK1 [PMID 33609687]; MAPK3 [PMID 14739659, 33609687]; MAPK8 [PMID 33609687]; MMP2 [PMID 11929863, 17561096, 31926197]; PARP1 [PMID 19682553, 24100277, 30025493, 31926197, 33609687]; PML [PMID 28130038]; PRKDC [PMID 22226932]; PRNP [PMID 19697239, 31926197]; PTK2 [PMID 16124896, 16917840, 17888894, 18818525, 19464277, 22440610 and 6 more]; RARA [PMID 28130038]; SQSTM1 [PMID 22927544]; TP53 [PMID 17136320, 22886373, 31926197].
ATG5 controls consumption of ethanol [PMID 31926197].
ATG5 controls expression of BECN1 [PMID 19748465, 28888487]; CDKN1A [PMID 30025493]; CFTR [PMID 16121039]; COX4I1 [PMID 29938581]; GLB1 [PMID 30025493]; GSDMD [PMID 33217525]; HSPD1 [PMID 29938581]; ICAM1 [PMID 24145604]; IL1B [PMID 33217525]; ITGAM [PMID 28130038]; LAMP1 [PMID 22982048]; MAP1LC3A [PMID 22982048]; MAP1LC3B [PMID 21976531, 24145604, 25301941, 26879310, 29938581, 30025493]; MKI67 [PMID 30025493]; MMP9 [PMID 24145604]; MTOR [PMID 36336208]; PLAUR [PMID 19782465]; PTGS2 [PMID 24145604]; SQSTM1 [PMID 24582693, 30550853, 36336208]; SREBF1 [PMID 25943029]; TOMM20 [PMID 29938581]; VDAC1 [PMID 29938581].
ATG5 controls production of 3-hydroxybutyric acid [PMID 25943029]; reactive oxygen species [PMID 31926197].
ATG5 has its expression controlled by ADIPOQ [PMID 24582693]; ADRB2 [PMID 11675405]; AHR [PMID 31676321]; APEX1 [PMID 23370007]; AREG [PMID 27117977]; ATF4 [PMID 37976928]; CAMP [PMID 19748465]; CAT [PMID 17309078]; CD40LG; CEBPB [PMID 19748465]; CFTR [PMID 19748465, 20372086]; CNR1 [PMID 8526880]; DDIT4 [PMID 37976928]; EGF; EGFR [PMID 14674888]; EIF2AK3 [PMID 18787411]; ERBB2 [PMID 25221644]; EREG [PMID 27117977]; FADD [PMID 18787411]; FAS [PMID 18787411]; FOXO1 [PMID 33146789]; FOXO3 [PMID 24582693, 33146789]; GPER1 [PMID 20153348]; HGF; HMGB1.
ATG5 has its expression controlled by HMOX1 [PMID 18200630]; HRAS [PMID 11889192]; IFNG [PMID 19549798]; IGF1; IL10; IL1B; IL2; IL6; INS [PMID 28628672]; MAP2K6 [PMID 9442025]; MAPK1; MIR200B [PMID 21954225]; MMP9 [PMID 19748465]; NFE2L2 [PMID 32111854]; PARP1 [PMID 28263894]; PRKAA1 [PMID 24582693]; SESN2 [PMID 34405320]; SIRT1 [PMID 28263894]; SPI1 [PMID 29743969]; TFE3 [PMID 32439580]; TFEB [PMID 29307831]; TGFA [PMID 27117977]; TGFBI; TNF [PMID 19549798, 31676321, 33609687]; TSC2 [PMID 31676321].
ATG5 has its expression controlled by WNT1 [PMID 30171970].
ATG5 has its state changed by ABCB1 [PMID 15112361, 25293876]; ABCC1 [PMID 12018890, 23052202, 28978663]; ALDH1A1 [PMID 27793605, 28978663]; ALDH1A2 [PMID 10862743, 12547725, 16166285, 16368932, 16818722, 16982809 and 4 more]; ALDH1A3 [PMID 16207763, 16836633, 17473173, 17526768, 18831967, 21138835 and 1 more]; AQP9 [PMID 15336539, 16968895, 19100828, 23563754, 25953102, 28978663]; CSF3 [PMID 22940758, 28978663]; CYP26A1 [PMID 18059332, 28978663]; CYP26B1 [PMID 28978663, 29379198]; DAPK2 [PMID 28978663]; EIF2AK3 [PMID 18787411]; FADD [PMID 18787411]; HCAR2 [PMID 16386710, 28978663]; HCAR3 [PMID 16386710, 28978663]; HMOX1 [PMID 21660147, 28978663]; PPARG [PMID 28978663]; PTGDS [PMID 16386710, 28978663]; PTGS1 [PMID 16386710, 28978663]; RDH10 [PMID 16982809, 28978663]; SDR16C5 [PMID 27793605, 28978663]; SLC22A1 [PMID 24947867, 25293876]; SLC2A1 [PMID 17064664, 28978663]; SLCO1A2 [PMID 24947867, 25293876]; SLCO1B1 [PMID 24947867, 25293876]; SLCO1B3 [PMID 24947867, 25293876].
ATG5 has its state changed by SLCO2A1 [PMID 24947867, 25293876]; SLCO2B1 [PMID 24947867, 25293876]; SLCO5A1 [PMID 24947867, 25293876].
ATG5 is affected by (+)-Tetrandrine [PMID 25266202, 26822499]; (-)-epigallocatechin 3-gallate [PMID 16463383, 17931610, 22079256]; (S)-naringenin [PMID 30431227]; 17alpha-ethynylestradiol [PMID 14710592]; 17beta-estradiol [PMID 14710592, 21152324]; 2,3,7,8-tetrachlorodibenzodioxine [PMID 9707505, 14505802, 16051281, 19147701, 21807014, 27117977]; 2-(2-amino-3-methoxyphenyl)chromen-4-one [PMID 9442025, 9545260, 10620750, 10733514, 11297530, 11683414 and 30 more]; 2-hydroxyethyl methacrylate [PMID 28184909]; 3',5'-cyclic AMP [PMID 12826277]; 3-isobutyl-1-methyl-7H-xanthine [PMID 8526880, 28628672]; 3-methyladenine [PMID 28184909, 29781141, 30611790, 32587277, 37329965]; 4,4'-sulfonyldiphenol [PMID 24793377, 28628672]; 4-(N-nitrosomethylamino)-1-(3-pyridyl)butan-1-one [PMID 17459420]; 4-hydroxynon-2-enal [PMID 23845594, 35550146]; 4-phenylbutyric acid [PMID 34973135]; 7alpha-hydroxycholesterol [PMID 11058697]; 8-Br-cAMP [PMID 8526880]; AICA ribonucleotide [PMID 24582693]; ATP [PMID 12513686, 24300283]; Alpinetin [PMID 31676321]; Arsenic Trioxide [PMID 11304686, 12296996, 12754411, 17050201, 21594580, 22963400 and 16 more]; CGP 12177 [PMID 15563584]; CGP 52608 [PMID 28238834]; CH-223191 [PMID 29704546, 31676321]; DDE [PMID 27589886].
ATG5 is affected by Delta(9)-tetrahydrocannabinol [PMID 8526880, 10700234, 11553284, 11903061]; Dithiothreitol [PMID 23370007]; Doramectin [PMID 35137919]; Fusaric acid [PMID 30582969]; Glucose [PMID 17309078]; Glyphosate [PMID 25636363, 31874349]; Honokiol; ICI-164384 [PMID 15712295]; LM-1685; LY294002 [PMID 16211241, 17931610]; Lactic Acid [PMID 30851411]; Lithium [PMID 11756416]; Methylmethionine sulfonium salt [PMID 20110751]; N-acetyl-L-cysteine [PMID 17828457, 20543569, 21055460, 23370007, 28600122, 29307831 and 3 more]; N-ethylmaleimide [PMID 23370007]; NS-398 [PMID 11981761]; Nicotine [PMID 12421819, 17459420, 20106947]; Nonidet P-40 [PMID 26552463]; Platinum [PMID 21107699]; Resveratrol [PMID 11408617, 12002526, 12569576, 15698585, 18296501, 18446786 and 6 more]; Rosiglitazone [PMID 24793810]; SB 203580 [PMID 19748465]; U0126 [PMID 10779545, 11683414, 12513686, 15010209, 15526378, 15537881 and 14 more]; Vitamin E [PMID 11522656]; Zinc deficiency [PMID 18593933].
ATG5 is affected by acetylsalicylic acid [PMID 11981761, 21617849]; acrolein [PMID 30205151, 32699268, 32845096]; acrylamide [PMID 32763439]; aflatoxin B1 [PMID 21641981]; alcohol [PMID 24300283]; all-trans-retinoic acid [PMID 16608438, 28978663, 29743969]; alpha-amanitin; alpha-pinene [PMID 32699268]; alvocidib [PMID 15014036]; apigenin [PMID 15322261]; aristolochic acid A [PMID 33212167]; arsenic acid [PMID 14674888]; arsenite(3-) [PMID 14674888, 16008523, 19059425, 31546213, 34929507]; artesunate [PMID 30551460]; bafilomycin A1 [PMID 20371669]; batimastat [PMID 27117977]; benzo[a]pyrene [PMID 15792794, 27901495]; benzo[a]pyrene diol epoxide I [PMID 19150397, 20018196]; bisphenol A [PMID 19497385, 20678512, 24495410, 27038254, 28628672, 29741722]; bortezomib [PMID 18445700]; bucladesine [PMID 8526880]; bufalin [PMID 21922632]; buprofezin [PMID 36287832]; busulfan [PMID 16882877]; butyric acid [PMID 28600122].
ATG5 is affected by cadmium atom [PMID 9535875, 10874022, 15254339, 16445087, 18573614, 19182378 and 5 more]; cadmium dichloride [PMID 9417049, 9650640, 10637132, 11551972, 11678615, 12717738 and 6 more]; calcitriol [PMID 19748465]; capsaicin [PMID 12478662, 17828457, 20371669, 22226932]; carbachol [PMID 9121362, 19002953, 19017493, 19200344]; celecoxib [PMID 16463383]; chloroquine [PMID 28184909, 30338810]; chlorpyrifos [PMID 24793810]; cisplatin [PMID 20106947, 21107699, 21633170, 24817946, 25598344, 28408137 and 2 more]; colforsin daropate hydrochloride [PMID 11675405]; copper(II) oxide [PMID 25336953]; cordycepin [PMID 36881089]; cudraflavone B [PMID 23881456]; curcumin [PMID 21493726, 36640941]; cyclosporin A [PMID 25562108]; cypermethrin [PMID 27704156]; desipramine [PMID 18986328]; dexamethasone [PMID 11751517, 18097517, 28628672]; dibenziodolium [PMID 19429262]; dicrotophos [PMID 28302478]; digitoxin [PMID 19446813]; diisononyl phthalate [PMID 37976928]; disodium selenite [PMID 25204997]; divanadium pentaoxide [PMID 12676768]; doxorubicin [PMID 29803840, 31226464, 34933056, 36639017].
ATG5 is affected by ellagic acid [PMID 12002526]; embelin [PMID 28722333]; equol [PMID 19427779]; erlotinib hydrochloride [PMID 21655094]; ethanol [PMID 24095927, 24492484, 24582693, 25460735, 34405320]; ferulic acid [PMID 15363954, 15486966]; fingolimod hydrochloride [PMID 25939952]; fulvestrant [PMID 14710592]; gefitinib [PMID 21655094, 21787763]; gemfibrozil [PMID 12244038]; genistein [PMID 15256057, 19427779, 20673057]; geraniol [PMID 30141137]; glutathione [PMID 23370007]; glycochenodeoxycholic acid [PMID 21507240, 32439580]; gossypetin [PMID 25622137]; heparin [PMID 16556679]; hexanone [PMID 14757120]; hydrogen peroxide [PMID 11551972, 12361705, 12676768, 14975446, 15574683, 18835240 and 3 more]; hydroquinone [PMID 28263894]; indometacin [PMID 28628672]; iron molecular entity [PMID 28483490]; isovitexin 8-C-beta-glucoside [PMID 26084452, 26243020]; ivermectin [PMID 32959892]; lapatinib [PMID 25221644]; lead(0) [PMID 21377791].
ATG5 is affected by lithocholic acid [PMID 19782465]; lovastatin [PMID 19360310]; luteolin [PMID 15322261, 32268164]; luteolin 7-O-neohesperidoside [PMID 26084452, 26243020]; mancozeb; manganese(II) chloride [PMID 20152896]; methylarsonous acid [PMID 20045430, 22015448]; methylisothiazolinone [PMID 29110394]; methylmercury chloride [PMID 23179753, 27188386]; methylmercury compound [PMID 15712295, 23838314]; mitoxantrone [PMID 36216988]; myo-inositol hexakisphosphate [PMID 15868430]; nickel atom [PMID 23638002, 25583101]; okadaic acid [PMID 7723735, 19716839]; oleanolic acid [PMID 26612655, 35690101]; oligopeptide [PMID 24875536]; ozone [PMID 9124608, 16819095, 32699268, 32845096]; paclitaxel [PMID 16211241, 19815708, 20106947]; panobinostat [PMID 18445700]; paraquat [PMID 22982048, 27220436, 30171970]; perifosine [PMID 15781658]; phorbol 13-acetate 12-myristate [PMID 8616849, 9545260, 11551972, 11728381, 17309078, 17767925]; platycodin D [PMID 20412017]; polyphosphates [PMID 27481191]; potassium chromate [PMID 22079256].
ATG5 is affected by potassium dichromate [PMID 11678615]; promethazine [PMID 31682805]; prostaglandin E2 [PMID 19201774]; prostaglandin I2 [PMID 19201774]; pterostilbene [PMID 34405320]; pyrroloquinoline quinone [PMID 31226464]; quercetin [PMID 25293876]; quinazolines [PMID 21075094]; raloxifene hydrochloride [PMID 15712295, 25537862]; rimonabant [PMID 8526880]; romidepsin [PMID 15014036]; rotenone [PMID 30141137, 31926197]; selenocystine [PMID 23838314]; sevoflurane [PMID 35472370]; silver molecular entity [PMID 21925250]; simvastatin [PMID 19360310]; sirolimus [PMID 29781141, 30338810, 30611790, 31676321]; sodium arsenite [PMID 9442025, 9535875, 14514659, 15028728, 15713539, 19414066 and 5 more]; sorafenib [PMID 18787411, 22963400]; sphingosine 1-phosphate; suramin [PMID 14674888]; temozolomide [PMID 31758290]; terbutaline [PMID 11675405, 12826277]; tert-butyl hydroperoxide [PMID 15336504]; thymoquinone [PMID 31298468].
ATG5 is affected by titanium dioxide [PMID 19695278, 20005940]; trans-piceid [PMID 31926197]; tributylstannane [PMID 18989867, 22223438]; trichostatin A [PMID 15179185, 15781658]; troglitazone [PMID 12475986]; trovafloxacin [PMID 33609687]; tunicamycin [PMID 36640941]; tyrphostin AG 1478 [PMID 14674888, 25343777]; valproic acid [PMID 23179753, 23527032, 27188386]; varenicline [PMID 28842382]; volatile organic compound [PMID 32699268]; vorinostat [PMID 15781658, 18787411, 20543569, 27188386]; wortmannin [PMID 16499871]; xanthohumol [PMID 27317025]; ziram [PMID 21859362].
ATG5 is in a complex with ATG12 [PMID 12665549, 14681455, 24553140, 25787994]; CASP8; FAS; FOXO1; FOXO3; HSPA5; RORA.